SEED subsystem: Oxidative stress

Tis SS combines functions belonging to different pathways. However they all belong to organisms response to different types of oxidative stress.
Oxidative stress is the main environmental problem which nearly all organisms should deal with. In case of pathogens (plant and animal ones) protection from reactive oxygen species is also an aspect of their pathogenesity as many antibacterial protective mechanisms of eukaryotes represent generation of deadly oxygen and organic radicals.Many other stresses (starvation, pH, osmotic, temperature, etc..) lead also to oxidative stress.
Oxygen stress is a functional state which differs in dependence on an inducer and a type of reactive oxygen species being formed (See the diagram and the subsets of functional roles). Responses to H2O2, superoxide, singlet oxygen, peroxynitrite, etc will depend on a particular organism's protective responsive and enzymatic functions. Presence of one or more functional cassettes depends on environmental niche which a bacterium occupies and the probability of being a subject of the specific type of oxidative damage.
Presence of free Iron and free heme can be damaging to a cell, particularly in oxidative stress (See :Fenton reaction on the Diagram). Fe efflux and heme recycling are regulated by different Iron-dependent response pathways. Zn, oppositely plays a protective role. It is a part of catalytic centre of Metallotioneine and of other enzymes which can lose Zn in conditions of high nitric oxide or superoxide as well as modified by peroxinitrite.
Rubrerythrin (Rbr) is a nonheme iron protein that protects many air-sensitive bacteria against oxidative stress and reactive nitrogen species (within leukocyte secretory granules). The related clustering functions are included in the other related SS: 'Rubrerythrin'
We did not include glutathione transferases and other thiol-related functions here. They are supposed to be grouped in another SS, which will come up soon.
Because it is difficult to distinguish different response regulators this SS will be reviewed from time to time as new organisms and new gene clusters will populate the Seed database. If you have any suggestions on how to improve this SS please, do not hesitate to contact me ([e-mail removed])